# yabE

Organism: Bacillus subtilis 168
Source: DBTBS 4.1

Genes
Genes Synonyms Direction Genome position Function COG ID
yabE
+ 48629..49942 COG3583S

Operon evidence: Northern blotting
Reference: BSORF

Promoters

No Data

Terminator

Terminator sequence Absolute position Position from stop codon Free energy [kcal/mol] Downstream of
GTATTCAGAGGGTTTTGCGCCCTCTGTTTTTTTCGTTATAA
     >>>>>>>>     <<<<<<<<
49959..49979
17..37
-14.8
yabE
